MNXR194177: reaction in the MetaNetX namespace

Reaction: (9Z)-octadecenoate (MNXM1364393) + H(+) (MNXM1) + 1-hexadecanoyl-sn-glycero-3-phosphate (MNXM732965) = 1-hexadecanoyl-2-(9Z-octadecenoyl)-sn-glycero-3-phosphate (MNXM739325) + H2O (WATER)
Mass and charge balanced.
Compounds:
- (9Z)-octadecenoate (MNXM1364393; chebi:30823), C18H33O2, charge -1, SMILES CCCCCCCC/C=C\CCCCCCCC(=O)[O-]
- H(+) (MNXM1; mnx:PROTON), H, charge 1, SMILES [H+]
- 1-hexadecanoyl-sn-glycero-3-phosphate (MNXM732965; chebi:57518), C19H37O7P, charge -2, SMILES CCCCCCCCCCCCCCCC(=O)OC[C@@H](O)COP(=O)([O-])[O-]
- 1-hexadecanoyl-2-(9Z-octadecenoyl)-sn-glycero-3-phosphate (MNXM739325; chebi:64839), C37H69O8P, charge -2, SMILES CCCCCCCC/C=C\CCCCCCCC(=O)O[C@H](COC(=O)CCCCCCCCCCCCCCC)COP(=O)([O-])[O-]
- H2O (WATER; mnx:WATER), H2O, charge 0, SMILES [H]O[H]

The same reaction in each source database:
- Rhea 63996: 1-hexadecanoyl-2-(9Z-octadecenoyl)-sn-glycero-3-phosphate + H2O = 1-hexadecanoyl-sn-glycero-3-phosphate + (9Z)-octadecenoate + H(+)
